# PER2 (period circadian regulator 2)

Organism: Homo sapiens
Source: PhosphoSitePlus regulatory sites

Modified sites with a known effect (4):
- S480 phosphorylation: PVPHSGSsGYGSLGS | function: protein degradation; molecular association, regulation | protein binding: BTRC (induced) | PMID 30425162
- S662 O-GlcNAc: ALPGKAEsVASLTSQ | function: phosphorylation | note: blocks phosphorylation at S662, regulation of circadian clock | PMID 23395175
- S662 phosphorylation: ALPGKAEsVASLTSQ | function: protein degradation; protein stabilization; intracellular localization; phosphorylation | process: transcription, induced | note: Phosphorylation of S662 promotes casein kinase I to phosphorylate nearby residues. CKI does not appear to phosphorlyate this residue (requires priming kinase).  Phosphorylation increased period length (tau).  Nonphosphorylated protein is mainly nuclear (as opposed to nuclear and cytoplasmic). Phosphorylated Per2 promotes its own transcription. | PMID 17218255; 21324900; 30425162
- S696 phosphorylation: EMVEDAAsGPESLDC | process: carcinogenesis, induced; cell growth, induced | PMID 30746467

Protein type: Nuclear receptor co-regulator; Nucleolus; Transcription factor
UniProt: O15055
